Category: Complex I LYR
Organism: Homo sapiens
Source: UniProt family, family

Members (11):
- ETFRF1, LYRM1, LYRM2, LYRM4, LYRM7, LYRM9, MIEF1, NDUFA6, NDUFB9, SDHAF1, SDHAF3